Homogentisate Pathway in Pseudomonas putida KT2440
Subsystem of iJN746, a genome-scale metabolic model of Pseudomonas putida KT2440. It holds 7 reactions and 8 genes.

- 3-(4-Hydroxyphenyl)pyruvate + O2 → CO2 + Homogentisate in the cytosol. 4 Hydroxyphenylpyruvateoxygen oxidoreductase (EC 1.13.11.27), encoded by hpd.
- Homogentisate + O2 → 4 Maleylacetoacetate + H+ in the cytosol. Homogentisateoxygen 1 2 oxidoreductase  decyclizing (EC 1.13.11.5), encoded by hmgA.
- 4 Maleylacetoacetate → 4 Fumarylacetoacetate in the cytosol. Maleylacetoacetate isomerase (EC 5.2.1.2), encoded by PP_4619.
- 4 Fumarylacetoacetate + H2O → Acetoacetate + Fumarate + H+ in the cytosol. Fumarylacetoacetase (EC 3.7.1.2), encoded by PP_4620.
- 6,7-Dihydrobiopterin + H+ + NADH → NAD+ + Tetrahydrobiopterin in the cytosol. 6,7-dihydropteridine reductase (EC 1.5.1.34), encoded by PP_2432.
- O2 + L-Phenylalanine + Tetrahydrobiopterin → 6,7-Dihydrobiopterin + H2O + L-Tyrosine in the cytosol. L-Phenylalanine,tetrahydrobiopterin:oxygen oxidoreductase (4-hydroxylating) Phenylalanine, tyrosine and tryptophan biosynthesis EC:1.14.16.1 (EC 1.14.16.4), encoded by phhA.
- 2-Oxoglutarate + L-Tyrosine ⇌ 3-(4-Hydroxyphenyl)pyruvate + L-Glutamate in the cytosol. Tyrosine transaminase (EC 2.6.1.57, 2.6.1.5, 2.6.1.9, 2.6.1.1), encoded by tyrB-1 or tyrB-2.